MNXR158992: Metabolism (Formation/Degradation) of IleProLys

Reaction: L-proline (MNXM114) + L-lysine (MNXM1364268) + L-isoleucine (MNXM728337) = Isolecyl-Prolyl-Lysine (MNXM744759) + 2 H2O (WATER)
Mass and charge balanced.
Compounds:
- L-proline (MNXM114; chebi:60039), C5H9NO2, charge 0, SMILES O=C([O-])[C@@H]1CCC[NH2+]1
- L-lysine (MNXM1364268; chebi:32551), C6H15N2O2, charge 1, SMILES [NH3+]CCCC[C@H]([NH3+])C(=O)[O-]
- L-isoleucine (MNXM728337; chebi:58045), C6H13NO2, charge 0, SMILES CC[C@H](C)[C@H]([NH3+])C(=O)[O-]
- Isolecyl-Prolyl-Lysine (MNXM744759; biggM:ileprolys), C17H33N4O4, charge 1, SMILES CCC(C)[C@@H](N)C(=O)N1CCC[C@@H]1C(=O)N[C@H](CCCC[NH3+])C(=O)O
- H2O (WATER; mnx:WATER), H2O, charge 0, SMILES [H]O[H]

The same reaction in each source database:
- BiGG ILEPROLYSr (Metabolism (Formation/Degradation) of IleProLys): L-Isoleucine + L-Lysine + L-Proline = 2 H2O H2O + Isolecyl-Prolyl-Lysine
- VMH ILEPROLYSr: 2 Water + Isolecyl-Prolyl-Lysine => L-lysine + L-isoleucine + L-proline
